Inositol Phosphates
Rattus norvegicus, Comparative Toxicogenomics Database, MeSH D007295

Interactions in context:
- [PLCB1 protein co-treated with AVP protein] results in increased abundance of Inositol Phosphates (PMID 11377826)
- [PLCD1 protein co-treated with AVP protein] results in increased abundance of Inositol Phosphates (PMID 11377826)
- bradykinin, Lys-Leu(8)-desArg(9)- affects the reaction [[KNG1 protein alternative form binds to and results in increased activity of BDKRB2 protein] which results in increased abundance of Inositol Phosphates] (PMID 17347322)
- Capsaicin inhibits the reaction [[KNG1 protein alternative form binds to and results in increased activity of BDKRB2 protein] which results in increased abundance of Inositol Phosphates] (PMID 17347322)
- icatibant inhibits the reaction [[KNG1 protein alternative form binds to and results in increased activity of BDKRB2 protein] which results in increased abundance of Inositol Phosphates] (PMID 17347322)
- [KNG1 protein alternative form binds to and results in increased activity of BDKRB2 protein] which results in increased abundance of Inositol Phosphates (PMID 17347322)
- [Aluminum binds to and results in increased activity of CASR protein] which results in increased abundance of Inositol Phosphates (PMID 10231437)
- [Calcium binds to and results in increased activity of CASR protein] which results in increased abundance of Inositol Phosphates (PMID 10231437)
- [Gadolinium binds to and results in increased activity of CASR protein] which results in increased abundance of Inositol Phosphates (PMID 10231437)
- [Magnesium binds to and results in increased activity of CASR protein] which results in increased abundance of Inositol Phosphates (PMID 10231437)
- [Neomycin binds to and results in increased activity of CASR protein] which results in increased abundance of Inositol Phosphates (PMID 10231437)
- PLCB1 protein inhibits the reaction [Carbachol results in increased abundance of Inositol Phosphates] (PMID 11377826)
- PLCB1 protein promotes the reaction [aluminum fluoride results in increased abundance of Inositol Phosphates] (PMID 11377826)
- PLCB1 protein promotes the reaction [Glyceraldehyde results in increased abundance of Inositol Phosphates] (PMID 11377826)
- PLCB1 protein promotes the reaction [Ionomycin results in increased abundance of Inositol Phosphates] (PMID 11377826)

Effects on cell and tissue processes:
- Pertussis Toxin inhibits the reaction [[[p-Methoxy-N-methylphenethylamine co-treated with Quercetin] results in increased phosphatidylinositol catabolic process] which results in increased abundance of Inositol Phosphates], in Basophils, Cell Line, Tumor (PMID 9590266)
- [[p-Methoxy-N-methylphenethylamine co-treated with Quercetin] results in increased phosphatidylinositol catabolic process] which results in increased abundance of Inositol Phosphates, in Basophils, Cell Line, Tumor (PMID 9590266)
